MNXR179185: Dipeptide transport via ABC system (ala-gly) (periplasm)

Reaction: H(+) (MNXM1) [side 1] + ADP (MNXM40333) [side 1] + L-ala-gly (MNXM527713) [side 1] + phosphate (MNXM9) [side 1] = ATP (MNXM3) [side 1] + L-ala-gly (MNXM527713) [side 2] + H2O (WATER) [side 1]
Mass and charge balanced. Transport between compartments.
Compounds:
- H(+) (MNXM1; mnx:PROTON), H, charge 1, SMILES [H+]
- ADP (MNXM40333; chebi:456216), C10H12N5O10P2, charge -3, SMILES NC1=NC=NC2=C1N=CN2[C@@H]1O[C@H](COP(=O)([O-])OP(=O)([O-])[O-])[C@@H](O)[C@H]1O
- L-ala-gly (MNXM527713; seedM:cpd29694)
- phosphate (MNXM9; chebi:43474), HO4P, charge -2, SMILES [H]OP(=O)([O-])[O-]
- ATP (MNXM3; chebi:30616), C10H12N5O13P3, charge -4, SMILES NC1=NC=NC2=C1N=CN2[C@@H]1O[C@H](COP(=O)([O-])OP(=O)([O-])OP(=O)([O-])[O-])[C@@H](O)[C@H]1O
- H2O (WATER; mnx:WATER), H2O, charge 0, SMILES [H]O[H]

The same reaction in each source database:
- ModelSEED rxn30262 (Dipeptide transport via ABC system (ala-gly) (periplasm); DIPEPAGabctpp; Dipeptide transport via ABC system (ala-gly)): H2O [inside] + ATP [inside] + L-ala-gly [outside] = ADP [inside] + Phosphate [inside] + H+ [inside] + L-ala-gly [inside]
